EC 3.4.21.92: Endopeptidase Clp (BRENDA) (part 4 of 5)
Reaction: Hydrolysis of proteins to small peptides in the presence of ATP and Mg2+. alpha-Casein is the usual test substrate. In the absence of ATP, only oligopeptides shorter than five residues are hydrolysed (such as succinyl-Leu-Tyr-/-NHMec; and Leu-Tyr-Leu-/-Tyr-Trp, in which cleavage of the -Tyr-/-Leu- and -Tyr-/-Trp bonds also occurs)

Variants (continued):
- E8R/R12E/E14R/R15E (residues 8-15 form the channel loop of the pore: when charged residues in the channel (amino acids 8-15) are reversed this mutant cleaves the decapeptide at a rate 8fold faster than observed with wild-type ClpP but cleaves the dipeptide at a comparable rate. Mutant shows a much slower degradation of GFP-ssrA); Escherichia coli [Lee 2010]
- G127 (mutant shows no activity); Staphylococcus aureus [Geiger 2011]
- G128 (mutant shows no activity); Staphylococcus aureus [Geiger 2011]
- G131 (mutant shows no activity); Staphylococcus aureus [Geiger 2011]
- G773R (inactive mutant); Arabidopsis thaliana [Wu 2010]
- H230A (RKH mutant to investigate the role of the RKH sequence loops); Escherichia coli [Farrell 2007]
- I19A (mutant shows wild-type level of dipeptide cleavage, 20fold increase in decapeptide cleavage compared to wild-type, in contrast to wild-type mutant degrades 113-residue unfolded I27 domain of human titin. Mutant shows high decrease in ClpX affinity); Escherichia coli [Lee 2010]
- I19D (mutant shows 16fold increase in decapeptide cleavage compared to wild-type); Escherichia coli [Lee 2010]
- I19L (mutant shows 6fold increase in decapeptide cleavage compared to wild-type); Escherichia coli [Lee 2010]
- K229A (RAH mutant to investigate the role of the RKH sequence loops); Escherichia coli [Farrell 2007]
- K25A (mutant shows wild-type level of dipeptide cleavage, 1.5fold increase in decapeptide cleavage compared to wild-type. Mutant shows only moderate decrease in ClpX affinity); Escherichia coli [Lee 2010]
- L144E (mutant shows no activity); Staphylococcus aureus [Geiger 2011]
- L144G (mutant shows no activity); Staphylococcus aureus [Geiger 2011]
- L144M (Km (N-succinyl-Leu-Tyr-7-amido-4-methylcoumarin): 0.523 mM, kcat: 0.003/sec); Staphylococcus aureus [Geiger 2011]
- L144R (mutant shows no activity); Staphylococcus aureus [Geiger 2011]
- L23A (mutant shows wild-type level of dipeptide cleavage, 5fold increase in decapeptide cleavage compared to wild-type. Mutant shows only moderate decrease in ClpX affinity); Escherichia coli [Lee 2010]
- L24A (mutant shows wild-type level of dipeptide cleavage, 20fold increase in decapeptide cleavage compared to wild-type. Mutant shows high decrease in ClpX affinity); Escherichia coli [Lee 2010]
- R228A (AKH mutant to investigate the role of the RKH sequence loops); Escherichia coli [Farrell 2007]
- R22A (mutant shows wild-type level of dipeptide cleavage, 1.5fold increase in decapeptide cleavage compared to wild-type. Mutant shows high decrease in ClpX affinity); Escherichia coli [Lee 2010]
- S101A (mutation of the active site Ser-101 in ClpP3 inactivates the entire ClpCP3/R protease, the mutation has no effect on the formation of the recombinant ClpP3/R core complex of 270 kDa. The mutated ClpP3/R complex stimulates the steady-state ATPase activity of ClpC to the same extent as wild-type ClpP3/R. The mutated ClpP3/R core fails to degrade the alpha-casein nor the more sensitive FITC-casein); Synechococcus elongatus [Andersson 2009]
- S21A (mutant shows wild-type level of dipeptide cleavage, 5fold increase in decapeptide cleavage compared to wild-type. Mutant shows high decrease in ClpX affinity); Escherichia coli [Lee 2010]
- S499C (mutation introduced for FRET measurements. Labelling of S499C with fluorescent probes induces a 10-20fold increase in both chaperone and ATPase activities); Escherichia coli [Aguado 2015]
- S61A/Y63V/L83A/Y91V (mutations in hydrophobic patch of subunit ClpP1. Complex formation and processing still occurs. The complex containing the mutant is catalytically active); Mycobacterium tuberculosis [Leodolter 2015]
- S97A (inactive. Overexpression has no effect on sensitivity of cells to cisplatin); Homo sapiens [Zhang 2016]
- S98A (inactive trapping variant); Bacillus subtilis [Trentini 2016]
- S98A (mutant shows no activity); Staphylococcus aureus [Geiger 2011]
- S99A (does not digest peptide into smaller fragments); Helicobacter pylori [Kim 2008]
- Y20A (mutant shows wild-type level of dipeptide cleavage, 5fold increase in decapeptide cleavage compared to wild-type. Mutant shows high decrease in ClpX affinity); Escherichia coli [Lee 2010]
- Y63A (gain-of-function mutant, inhibits staphylococcal growth. The mutant becomes an uncontrolled protease that actively hydrolyzes cell division protein FtsZ in vitro. Expression of mutant phenocopies treatment with acyldepsipeptides, inhibition of cell division occurs as does showing sterilizing with rifampicin antibiotics); Staphylococcus aureus [Ni 2016]
- Y75V/Y95V (mutations in hydrophobic patch of subunit ClpP2.Complex formation and processing still occurs. The complex containing the mutant is catalytically inactive); Mycobacterium tuberculosis [Leodolter 2015]

Subunits:
- 1 * 230000, subunit ClpP (12 * 21000, amino acid sequence, subunit of ClpP); Escherichia coli [Maurizi 1994]
- 1400 ClpX hexamers, 250 ClpC heaxmers and 100 ClpE hexamers and 1200 ClpP tetramers are found in one cell during exponential growth at 37°C; Bacillus subtilis [Frees 2007]
- 240000 (ClpP with the subunit structure 12 * 23000, SDS-PAGE), gel filtration in presence of more than or at 0.1 M KCl, in absence of KCl, native ClpP appears to dimerize giving a structure with a MW of 500000; Escherichia coli [Maurizi 1990a]
- ATPases ClpX and ClpA form active protease complexes with ClpP1. ATPase ClpA is autodegraded in the absence of other substrates; Bradyrhizobium japonicum [Bonnet 2013]
- ClpA bound with ATP associates with ClpP to form an active proteolytic complex with MW 700000; Escherichia coli [Maurizi 1991]
- ClpA subunit has ATPase activity, ClpP subunit has the proteolytic active site and is activated by ClpA in the presence of ATP; Escherichia coli [Maurizi 1991]
- ClpP and ClpA interact to form the active protease, this complex degrades a number of proteins, such as alpha-casein into small peptides and can hydrolyze ATP; Escherichia coli [Maurizi 1994]
- ClpP is composed of two superimposed rings of six subunits each, ClpA and ClpP form a tight complex in the presence of MgCl2 and ATP, the ClpAP complex is composed of a dodecamer of ClpP and a hexamer of ClpA; Escherichia coli [Maurizi 1994]
- ClpP is synthesized with a 14-amino acid leader which is rapidly cleaved in vivo yielding the in vitro active protein of 193 amino acids; Escherichia coli [Maurizi 1990a]
- ClpP subunits (MW 21500 Da) are arranged in two hexagonal rings directly superimposed on each other, ClpA (subunit 83000) and ClpP do not associate in absence of ATP; Escherichia coli [Maurizi 1991]
- ClpX participates with ClpP in the rapid and specific degradation of the lambda O protein; Escherichia coli [Maurizi 1994, Wojtkowiak 1993]
- a subcomplex of ClpP can be produced by dissociation, comprising ClpP1 and ClpR1, 2, 3 and 4, similar to the ClpR-ring described in land plants. Purified ClpP preparation also contains two ClpT subunits, ClpT3 and ClpT4, which like the land plant ClpT1 and ClpT2 show 2 Clp-N domains. The Chlamydomonas complex retains the barrel-like shape of homooligomeric ClpPs, with 4 additional peripheral masses; Chlamydomonas reinhardtii [Derrien 2012]
- bacteria, tomatoes and Trypanosomes all contain genes for a large protein with extensive homology to the regulartory subunit, ClpA; Escherichia coli [Maurizi 1994]
- but the combination of ClpX and ClpP has very little activity against alpha-casein; Escherichia coli [Maurizi 1994]
- effective degradation by enzyme requires an intact complex with N-terminal domains of ClpA chaperone protein to ensure the unfolding of substrates and targeting of unfolded substrates to the protease; Escherichia coli [Hinnerwisch 2005]
- enzyme consists of two components: ClpP and ClpA or ClpX; Escherichia coli [Maurizi 1990a, Maurizi 1994, Hwang 1988, Katayama 1988, Wojtkowiak 1993, Maurizi 1990b]
- tetradecamer, sedimentation velocity analytical ultracentrifugation; Escherichia coli [Kimber 2010]
- the ClpP1P2 double-ring complex can be assembled without activator peptide and ipropeptides are processed in a chaperone-dependent manner; Mycobacterium tuberculosis [Leodolter 2015]
- the enzyme is a complex consisting of two components I and II, that can be separated from each other; Escherichia coli [Katayama-Fujimura 1987]
- there exists a flexible N-terminal loop in each enzyme subunit that is important for complex formation with ClpXP and ClpAP; Streptococcus pneumoniae [Gribun 2005]
- x * 120000-140000, subunit ClpA, gel filtration, x * 83000, subunit ClpA, amino acid sequence; Escherichia coli [Maurizi 1994]
- x * 46000, ClpX, SDS-PAGE; Escherichia coli [Wojtkowiak 1993]
- x * 80000 (ClpA, SDS-PAGE, behaves as a dimer of MW 140000 Da on gel filtration) + x * 23000 (ClpP, SDS-PAGE, behaves as a complex of 10-12 subunits, MW 260000 Da); Escherichia coli [Hwang 1988]
- x * 81000, ClpA, SDS-PAGE; Escherichia coli [Katayama 1988]
- heptamer; Homo sapiens [Yu 2007]
- heptamer (homoheptamer, gel filtration); Plasmodium falciparum [El Bakkouri 2010]
- heptamer single mixed heptameric ring of ClpP1 and ClpP2; Synechococcus elongatus [Stanne 2007]
- More ClpX participates with ClpP in the rapid and specific degradation of the lambda O protein; Escherichia coli [Gottesman 1993]
- More enzyme consists of two components: ClpP and ClpA or ClpX; Escherichia coli [Gottesman 1993]
- More Two soluble Clp proteolytic cores consisting of distinct pairs of ClpP/R paralogs, ClpP1/P2 and ClpP3/R exist in cyanobacteria. Each proteolytic core associates with a different HSP100 partner, ClpX with ClpP1/P2 and ClpC with ClpP3/R, ClpC with two ClpS adaptors.; Synechococcus elongatus [Stanne 2007]
- multimer (n * 230000, n * 180000, ClpP1, ClpP3, clpP4, ClpP5, clpP6, clpR1, clpR2, ClpR3, cClR4, ClpS1); Arabidopsis thaliana [Sjoegren 2006]
- oligomer; Escherichia coli [Smith 1999]
- oligomer (ClpP3/R complex, SDS-PAGE); Synechococcus elongatus [Andersson 2009]
- tetradecamer; Escherichia coli, Streptococcus pneumoniae, Mycobacterium tuberculosis, Plasmodium falciparum, Bacillus subtilis [Yu 2007, Alexopoulos 2012]
- tetradecamer (crystal structure); Plasmodium falciparum [El Bakkouri 2010]
- x * 46300, ClpX, calculation from amino acid sequence; Escherichia coli [Gottesman 1993]

Molecular weight:
- 12620 Da (ClpA, analytical ultracentrifugation); Escherichia coli [Smith 1999]
- 12640 Da (ClpB, analytical ultracentrifugation); Escherichia coli [Smith 1999]
- 13940 Da (ClpX, analytical ultracentrifugation); Escherichia coli [Smith 1999]
- 140000 native Page, ClpP1; Synechococcus elongatus [Stanne 2007]
- 140000 native Page, ClpP2; Synechococcus elongatus [Stanne 2007]
- 14230 Da (ClpY, analytical ultracentrifugation); Escherichia coli [Smith 1999]
- 150000 Da (gel filtration, enzyme treated with inhibitor diisopropyl fluorophosphate, 1-[4-(4-ethynylbenzoyl)-1,1-dioxido-1,2-thiazetidin-2-yl]undec-10-en-1-one, or beta-lactone (4R)-3-(4-methoxyphenyl)-4-(pent-4-yn-1-yl)oxetan-2-one); Staphylococcus aureus [Gersch 2014]
- 180000 Da (n * 230000, n * 180000, ClpP1, ClpP3, clpP4, ClpP5, clpP6, clpR1, clpR2, ClpR3, cClR4, ClpS1); Arabidopsis thaliana [Sjoegren 2006]
- 21000 Da (1 * 230000, subunit ClpP (12 * 21000, amino acid sequence, subunit of ClpP)); Escherichia coli [Maurizi 1994]
- 22000 Da (ClpP1(pClpP), MALDI-TOF, ClpS1(nClpC like), MALDI-TOF, ClpP5 (nClpP1), MALDI-TOF, ClpP6 (nClpP6), MALDI-TOF); Arabidopsis thaliana [Peltier 2001]
- 23000 Da (240000 (ClpP with the subunit structure 12 * 23000, SDS-PAGE), gel filtration in presence of more than or at 0.1 M KCl, in absence of KCl, native ClpP appears to dimerize giving a structure with a MW of 500000); Escherichia coli [Maurizi 1990a]
- 23000 Da (x * 80000 (ClpA, SDS-PAGE, behaves as a dimer of MW 140000 Da on gel filtration) + x * 23000 (ClpP, SDS-PAGE, behaves as a complex of 10-12 subunits, MW 260000 Da)); Escherichia coli [Hwang 1988]
- 23000-25000 Da (ClpP2 (nClpP7), MALDI-TOF); Arabidopsis thaliana [Peltier 2001]
- 230000 Da (1 * 230000, subunit ClpP (12 * 21000, amino acid sequence, subunit of ClpP)); Escherichia coli [Maurizi 1994]
- 230000 Da (n * 230000, n * 180000, ClpP1, ClpP3, clpP4, ClpP5, clpP6, clpR1, clpR2, ClpR3, cClR4, ClpS1); Arabidopsis thaliana [Sjoegren 2006]
- 240000 Da (240000 (ClpP with the subunit structure 12 * 23000, SDS-PAGE), gel filtration in presence of more than or at 0.1 M KCl, in absence of KCl, native ClpP appears to dimerize giving a structure with a MW of 500000); Escherichia coli [Maurizi 1990a]
- 25000 Da (Western blot); Plasmodium falciparum [El Bakkouri 2010]
- 26000 Da (ClpR2 (nClpP2), MALDI-TOF, 6,13,21 ClpP4 (nClpP4), MALDI-TOF); Arabidopsis thaliana [Peltier 2001]
- 26000-29000 Da (2 isoenzymes, immunoblot analysis, antibody against plastid-encoded rice ClpP); Pisum sativum [Halperin 2001]
- 27000 Da (ClpR3 (nClpP8), MALDI-TOF); Arabidopsis thaliana [Peltier 2001]
- 270000 Da (native-PAGE); Synechococcus elongatus [Andersson 2009]
- 270000 native Page, ClpP3 and ClpPR; Synechococcus elongatus [Stanne 2007]
- 28000 Da (ClpR1 (nClpP5), MALDI-TOF); Arabidopsis thaliana [Peltier 2001]
- 29000 Da (ClpP3 (nClpP3), MALDI-TOF); Arabidopsis thaliana [Peltier 2001]
- 300000 Da; Escherichia coli [Yu 2007]
- 300000 Da (gel filtration); Escherichia coli [Kimber 2010]
- 300000 Da (gel filtration, assembled double-ring complex); Mycobacterium tuberculosis [Leodolter 2015]
- 300000 gel filtration, ClpP1 and ClpP2; Synechococcus elongatus [Stanne 2007]
- 304000 Da (gel filtration, native enzyme); Staphylococcus aureus [Gersch 2014]
- 335000 Da (wild type, native Page, decreased by 80% in clpP6 antisense mutants, ClpP6 is necessary for the formation of the Clp proteolytic core complex); Arabidopsis thaliana [Sjoegren 2006]
- 340000 Da (E. coli); Escherichia coli [Hwang 1988]
- 346000 Da (sedimentation velocity analytical ultracentrifugation, tetradecamer); Escherichia coli [Kimber 2010]
- 350000 Da (ClpP protease complex, gel filtration); Arabidopsis thaliana [Peltier 2001]
- 43000 Da (calculated from cDNA, unprocessed protein); Plasmodium falciparum [El Bakkouri 2010]
- 46000 Da (x * 46000, ClpX, SDS-PAGE); Escherichia coli [Wojtkowiak 1993]
- 46300 x * 46300, ClpX, calculation from amino acid sequence; Escherichia coli [Gottesman 1993]
- 700000 Da (E. coli, complex of subunits ClpA with ClpP in presence of ATP); Escherichia coli [Maurizi 1991]
- 80000 Da (x * 80000 (ClpA, SDS-PAGE, behaves as a dimer of MW 140000 Da on gel filtration) + x * 23000 (ClpP, SDS-PAGE, behaves as a complex of 10-12 subunits, MW 260000 Da)); Escherichia coli [Hwang 1988]
- 81000 Da (x * 81000, ClpA, SDS-PAGE); Escherichia coli [Katayama 1988]
- 83000 Da (x * 120000-140000, subunit ClpA, gel filtration, x * 83000, subunit ClpA, amino acid sequence); Escherichia coli [Maurizi 1994]

pH optimum:
- 6.3 (ClpA); Escherichia coli [Maurizi 1994]
- 7.0 (ClpA); Escherichia coli [Hwang 1988]
- 8.2 (ClpP); Escherichia coli [Hwang 1988]
- pI: 6.0 (in presence of 8.0 M urea); Escherichia coli [Maurizi 1990a]
- 7 (succinyl-Leu-Tyr 4-methylcoumarin 7-amide); Escherichia coli [Maurizi 1994]
- 7.5-9.5 (alpha-casein); Escherichia coli [Maurizi 1994]
- 7.6 (assay at); Escherichia coli [Lee 2010]

Temperature optimum:
- 30 °C (assay at); Escherichia coli [Lee 2010, Nager 2011]

Temperature range:
- 42 °C (active in degrading alpha-casein up to 42°C, no proteinase activity at 55°C); Escherichia coli [Maurizi 1994]

Thermal stability:
- 10 °C (inactivation after a short time); Escherichia coli [Maurizi 1994]
- 65 °C (10 min, 20 mM Tris-HCl, pH 7.8, 5 mM MgCl2, 0.5 mM EDTA, 10% glycerol, little or no loss of activity); Escherichia coli [Hwang 1988]

Stability:
- ATP and nonhydrolyzable analogs of ATP stabilize subunit ClpA; Escherichia coli [Maurizi 1994]
- Dilution, particularly in plastic tubes inactivates, stabilization by including 0.05% v/v Triton X-100 and 0.1 M KCl stabilizes subunit ClpA; Escherichia coli [Maurizi 1994]
- In buffers containing Triton X-100, subunit ClpA is stable for several days; Escherichia coli [Maurizi 1994]
- Repeated freezing and thawing leads to loss of activity of subunit ClpA; Escherichia coli [Maurizi 1994, Hwang 1988]
- Subunit ClpA is sensitive to freezing; Escherichia coli [Maurizi 1994]

Storage:
- -15°C, 20% glycerol, 70% loss of activity after 1 month, subunit ClpX; Escherichia coli [Wojtkowiak 1993]
- -30°C, subunit ClpA, 1 month, 50% loss of activity; Escherichia coli [Hwang 1988]
- -30°C, subunit ClpA, 20 mM Tris-HCl, pH 7.8, 5 mM MgCl2, 2 mM DTT, 0.5 mM EDTA, 20% v/v glycerol, 1 month, 50% loss of activity,; Escherichia coli [Hwang 1988]
- -70°C, 50 mM Tris-HCl, pH 7.5, 2 mM EDTA, 2 mM DTT, 10% v/v glycerol, stable for extended periods; Escherichia coli [Maurizi 1994]
- -70°C, ClpP stable; Escherichia coli [Maurizi 1994]
- -70°C, stable without substantial loss of activity, subunit ClpX; Escherichia coli [Wojtkowiak 1993]
- -70°C, subunit ClpP stable; Escherichia coli [Maurizi 1994]
- 4°C, 20 mM Tris-HCl, pH 7.8, 5 mM MgCl2, 0.5 mM EDTA, 10% glycerol, subunit ClpA stable for several months; Escherichia coli [Hwang 1988]
- 4°C, 20 mM Tris-HCl, pH 7.8, 5 mM MgCl2, 2 mM DTT, 0.5 mM EDTA, 20% v/v glycerol, 80% loss of activity after 1 week, subunit ClpA; Escherichia coli [Hwang 1988]

Crystal structure:
- by the microbatch method at 14°C. Crystal structure of ClpP, at a resolution of 2.6 A, in complex with product peptides (heptapeptide) bound to the active site as well as in the apo state and crystal structure of the ClpP mutant, at 2.5 A resolution, and in complex with a tetrapeptide. In the complex structure, the peptides are zipped with two antiparallel strands of ClpP and point to the adjacent active site, explaining the broad substrate specificity, the product inhibition and the processive degradation of substrates in the chamber. Substrate binding causes local conformational changes around the active site that ultimately induce the active conformation of ClpP. The peptide binds to the active site of ClpP via hydrogen-bond networks; Helicobacter pylori [Kim 2008]
- ClpP structures have been solved from five different organisms; Escherichia coli, Streptococcus pneumoniae, Mycobacterium tuberculosis, Plasmodium falciparum [Yu 2007]
- ClpP structures have been solved from five different organisms, human ClpP can form a complex with Escherichia coli ClpX in vitro; Homo sapiens [Yu 2007]
- cryoelectron microscopy at 11 A resolution is used to visualize ClpAP (AAA+ ATPase/unfoldase), aiming to gain insight into ClpP as complexed with ClpA and the structural changes that their interaction may entail. The availability of crystal structures for ClpP that could be fitted into the cryoelectron microscopy density maps shows its changes in conformation that accompany binding of ClpA; Escherichia coli [Effantin 2010]
- crystal structure of ClpP from Bacillus subtilis shows a significantly compressed shape along the axial direction. A portion of the handle regions comprising the heptameric ring-ring contacts shows structural transition from an ordered to a disordered state, which triggers the large conformational change from an extended to an overall compressed structure. Along with this structural change, 14 side pores are generated for product release and the catalytic triad adopts an inactive orientation; Bacillus subtilis [Lee 2011]
- modeling of chaperone ClpC and ClpP3/R subunit structures. The R-ring of ClpP3 is most likely to associate with ClpC; Synechococcus elongatus [Tryggvesson 2012]
- mutant A153P, disruption of handle region resulting in an altered ring-ring dimerization interface. There exists a flexible N-terminal loop in each enzyme subunit that is important for complex formation with ClpXP and ClpAP; Streptococcus pneumoniae [Gribun 2005]
- mutant Y63A displays promoted self-activated proteolysis, which is a result of an enlarged entrance pore; Staphylococcus aureus [Ni 2016]
- SaClpP consists of two heptameric rings that form a tetradecameric barrel. Compared to other ClpP structures, the barrel is compressed by roughly 10 A along the axial direction, and the ring-ring interface contains 14 equatorial side pores that can be up to 6 A in diameter, depending on the side-chain conformations. The side pores are lined with conserved hydrophobic residues and apparently represent the long-sought exit route for peptide products from the barrel chamber; Staphylococcus aureus [Geiger 2011]
- the X-ray structure of PfClpP shows the protein as a compacted tetradecamer; Plasmodium falciparum [El Bakkouri 2010]

Cloning:
- as His tagged fusion protein; Escherichia coli [Farrell 2007]
- cloning and mutational analysis of the ATP-binding component ClpA; Escherichia coli [Katayama 1988]
- Clp sequenced; Pseudomonas aeruginosa, Rhodobacter capsulatus, Enterococcus faecalis, Streptococcus pyogenes, Myxococcus xanthus, Streptomyces coelicolor, Helicobacter pylori, Synechococcus sp., Clostridium acetobutylicum, Porphyromonas gingivalis, Bordetella pertussis, Deinococcus radiodurans, Listeria monocytogenes, Chlorobaculum tepidum, Shewanella putrefaciens, Chlamydomonas reinhardtii, Chlorella vulgaris, Epifagus virginiana, Haemophilus influenzae, Lactococcus lactis, Marchantia polymorpha, Bacillus subtilis, Nicotiana tabacum, Oryza sativa, Paracoccus denitrificans, Pinus contorta, Pinus thunbergii, Streptococcus salivarius, Borreliella burgdorferi, Treponema pallidum, Triticum aestivum, Yersinia enterocolitica, Zea mays, Caulobacter vibrioides, Chlamydia trachomatis, Chlamydomonas moewusii, Aquifex aeolicus [Porankiewicz 1999]
- Clp sequenced, nuclear encoded gene; Arabidopsis thaliana, Populus tremula, Fritillaria agrestis, Homo sapiens, Solanum lycopersicum, Mus musculus, Caenorhabditis elegans [Porankiewicz 1999]
- Clp sequenced, plastid encoded gene; Cyanophora paradoxa [Porankiewicz 1999]
- clpP gene detected; Salmonella enterica subsp. enterica serovar Typhimurium [Porankiewicz 1999]
- clpP3 and clpR genes cloned into the pACYC Duet vector for co-expression in Escherichia coli BL21-STAR cells; Synechococcus elongatus [Andersson 2009]
- Escherichia coli DH5alpha transformed with a pEX18Tc-clpP or a pME6031-clpP plasmid by heat shock transformation; Pseudomonas fluorescens [de Bruijn 2009]
- expressed in Escherichia coli; Escherichia coli [Lee 2010]
- expressed in Escherichia coli BL21(DE3) cells; Plasmodium falciparum [Lin 2009]
- expressed in Escherichia coli using a His-tagged fusion protein; Bacillus subtilis [Lee 2011]
- expression in Escherichia coli; Streptococcus pneumoniae, Escherichia coli [Lee 2013, Aguado 2015]
- exprression in Escherichia coli; Mycobacterium tuberculosis [Li 2014]
- into pET-15b vector and expressed as His-tag recombinant protein in Escherichia coli BL21(DE3)pLysS strain; Mycobacterium avium subsp. paratuberculosis [Gumber 2009]
- of the ATP-binding subunit ClpA of the ATP-dependent Clp protease; Escherichia coli [Gottesman 1990a]
- of the subunit ClpP containing the proteolytic active site; Escherichia coli [Maurizi 1990a]
- plasmid encoding ClpPDELTAN transformed into Escherichia coli SG1146GaBL21(DE3) cells; Escherichia coli [Jennings 2008]
- the entire ClpP gene (amino acid residues 1-196) transferred into pET-22b(+) and expressed in Escherichia coli BL21(DE3); Helicobacter pylori [Kim 2008]

References:
[Gottesman 1990a] Gottesman, S.; Clark, W.P.; Maurizi, M.R. The ATP-dependent Clp protease of Escherichia coli. Sequence of clpA and identification of a Clp-specific substrate (1990), J. Biol. Chem., 265, 7886-7893.
[Maurizi 1990a] Maurizi, M.R.; Clark, W.P.; Katayama, Y.; Rudikoff, S.; Pumphrey, J.; Bowers, B.; Gottesman, S. Sequence and structure of Clp P, the proteolytic component of the ATP-dependent Clp protease of Escherichia coli (1990), J. Biol. Chem., 265, 12536-12545.
[Maurizi 1994] Maurizi, M.R.; Thompson, M.W.; Singh, S.K.; Kim, S.H. Endopeptidase Clp: ATP-dependent Clp protease from Escherichia coli (1994), Methods Enzymol., 244, 314-331.
[Hwang 1988] Hwang, B.J.; Woo, K.M.; Goldberg, A.L.; Chung, C.H. Protease Ti, a new ATP-dependent protease in Escherichia coli, contains protein-activated ATPase and proteolytic functions in distinct subunits (1988), J. Biol. Chem., 263, 8727-8734.
[Katayama-Fujimura 1987] Katayama-Fujimura, Y.; Gottesman, S.; Maurizi, M.R. A multiple-component, ATP-dependent protease from Escherichia coli (1987), J. Biol. Chem., 262, 4477-4485.
[Katayama 1988] Katayama, Y.; Gottesman, S.; Pumphrey, J.; Rudikoff, S.; Clark, W.P.; Mauritzi, M.R. The two-component, ATP-dependent Clp protease of Escherichia coli. Purification, cloning, and mutational analysis of the ATP-binding component (1988), J. Biol. Chem., 263, 15226-15236.
[Wojtkowiak 1993] Wojtkowiak, D.; Geogopoulos, C.; Zylicz, M. Isolation and characterization of ClpX, a new ATP-dependent specificity component of the Clp protease of Escherichia coli (1993), J. Biol. Chem., 268, 22609-22617.
[Gottesman 1993] Gottesman, S.; Clark, W.P.; de Crecy-Lagard, V.; Maurizi, M.R. ClpX, an alternative subunit for the ATP-dependent Clp protease of Escherichia coli. Sequence and in vivo activities (1993), J. Biol. Chem., 268, 22618-22626.
[Maurizi 1991] Maurizi, M.R. ATP-promoted interaction between Clp A and Clp P in activation of Clp protease from Escherichia coli (1991), Biochem. Soc. Trans., 19, 719-723.
[Maurizi 1990b] Maurizi, M.R.; Clark, W.P.; Kim, S.H.; Gottesman, S. Clp P represents a unique family of serine proteases (1990), J. Biol. Chem., 265, 12546-12552.
[Peltier 2001] Peltier, J.B.; Ytterberg, J.; Liberles, D.A.; Roepstorff, P.; van Wijk, K.J. Identification of a 350-kDa ClpP protease complex with 10 different Clp isoforms in chloroplasts of Arabidopsis thaliana (2001), J. Biol. Chem., 276, 16318-16327.
[Porankiewicz 1999] Porankiewicz, J.; Wang, J.; Clarke, A.K. New insights into the ATP-dependent Clp protease: Escherichia coli and beyond (1999), Mol. Microbiol., 32, 449-458.
[Halperin 2001] Halperin, T.; Ostersetzer, O.; Adam, Z. ATP-dependent association between subunits of Clp protease in pea chloroplasts (2001), Planta, 213, 614-619.
[Smith 1999] Smith, C.K.; Baker, T.A.; Sauer, R.T. Lon and Clp family proteases and chaperones share homologous substrate-recognition domains (1999), Proc. Natl. Acad. Sci. USA, 96, 6678-6682.
[Gribun 2005] Gribun, A.; Kimber, M.S.; Ching, R.; Sprangers, R.; Fiebig, K.M.; Houry, W.A. The ClpP double ring tetradecameric protease exhibits plastic ring-ring interactions, and the N termini of its subunits form flexible loops that are essential for ClpXP and ClpAP complex formation (2005), J. Biol. Chem., 280, 16185-16196.
[Hinnerwisch 2005] Hinnerwisch, J.; Reid, B.G.; Fenton, W.A.; Horwich, A.L. Roles of the N-domains of the ClpA unfoldase in binding substrate proteins and in stable complex formation with the ClpP protease (2005), J. Biol. Chem., 280, 40838-40844.
[Yu 2007] Yu, A.Y.; Houry, W.A. ClpP: a distinctive family of cylindrical energy-dependent serine proteases (2007), FEBS Lett., 581, 3749-3757.
[Stanne 2007] Stanne, T.M.; Pojidaeva, E.; Andersson, F.I.; Clarke, A.K. Distinctive types of ATP-dependent Clp proteases in cyanobacteria (2007), J. Biol. Chem., 282, 14394-14402.
[Farrell 2007] Farrell, C.M.; Baker, T.A.; Sauer, R.T. Altered specificity of a AAA+ protease (2007), Mol. Cell, 25, 161-166.
[Frees 2007] Frees, D.; Savijoki, K.; Varmanen, P.; Ingmer, H. Clp ATPases and ClpP proteolytic complexes regulate vital biological processes in low GC, Gram-positive bacteria (2007), Mol. Microbiol., 63, 1285-1295.
[Sjoegren 2006] Sjoegren, L.L.; Stanne, T.M.; Zheng, B.; Sutinen, S.; Clarke, A.K. Structural and functional insights into the chloroplast ATP-dependent Clp protease in Arabidopsis (2006), Plant Cell, 18, 2635-2649.
[Jennings 2008] Jennings, L.D.; Bohon, J.; Chance, M.R.; Licht, S. The ClpP N-terminus coordinates substrate access with protease active site reactivity (2008), Biochemistry, 47, 11031-11040.
[de Bruijn 2009] de Bruijn, I.; Raaijmakers, J.M. Regulation of cyclic lipopeptide biosynthesis in Pseudomonas fluorescens by the ClpP protease (2009), J. Bacteriol., 191, 1910-1923.
[Andersson 2009] Andersson, F.I.; Tryggvesson, A.; Sharon, M.; Diemand, A.V.; Classen, M.; Best, C.; Schmidt, R.; Schelin, J.; Stanne, T.M.; Bukau, B.; Robinson, C.V.; Witt, S.; Mogk, A.; Clarke, A.K. Structure and function of a novel type of ATP-dependent CLP protease (2009), J. Biol. Chem., 284, 13519-13532.
[Kim 2008] Kim, D.Y.; Kim, K.K. The structural basis for the activation and peptide recognition of bacterial ClpP (2008), J. Mol. Biol., 379, 760-771.
[Gumber 2009] Gumber, S.; Taylor, D.L.; Whittington, R.J. Evaluation of the immunogenicity of recombinant stress-associated proteins during Mycobacterium avium subsp. paratuberculosis infection: Implications for pathogenesis and diagnosis (2009), Vet. Microbiol., 137, 290-296.
[Lin 2009] Lin, W.; Chan, M.; Sim, T.S. Atypical caseinolytic protease homolog from Plasmodium falciparum possesses unusual substrate preference and a functional nuclear localization signal (2009), Parasitol. Res., 105, 1715-1722.
[Geiger 2011] Geiger, S.; Boettcher, T.; Sieber, S.; Cramer, P. A conformational switch underlies ClpP protease function (2011), Angew. Chem. Int. Ed. Engl., 50, 5749-5752.
[Wu 2010] Wu, H.; Ji, Y.; Du, J.; Kong, D.; Liang, H.; Ling, H.Q. ClpC1, an ATP-dependent Clp protease in plastids, is involved in iron homeostasis in Arabidopsis leaves (2010), Ann. Bot., 105, 823-833.
[Effantin 2010] Effantin, G.; Maurizi, M.R.; Steven, A.C. Binding of the ClpA unfoldase opens the axial gate of ClpP peptidase (2010), J. Biol. Chem., 285, 14834-14840.
[Lee 2010] Lee, M.E.; Baker, T.A.; Sauer, R.T. Control of substrate gating and translocation into ClpP by channel residues and ClpX binding (2010), J. Mol. Biol., 399, 707-718.
[El Bakkouri 2010] El Bakkouri, M.; Pow, A.; Mulichak, A.; Cheung, K.L.; Artz, J.D.; Amani, M.; Fell, S.; de Koning-Ward, T.F.; Goodman, C.D.; McFadden, G.I.; Ortega, J.; Hui, R.; Houry, W.A. The Clp chaperones and proteases of the human malaria parasite Plasmodium falciparum (2010), J. Mol. Biol., 404, 456-477.
[Nager 2011] Nager, A.R.; Baker, T.A.; Sauer, R.T. Stepwise unfolding of a beta-barrel protein by the AAA+ ClpXP protease (2011), J. Mol. Biol., 413, 4-16.
[Lee 2011] Lee, B.; Kim, M.; Song, H. Structural insights into the conformational diversity of ClpP from Bacillus subtilis (2011), Mol. Cells, 32, 589-595.
[Kimber 2010] Kimber, M.S.; Yu, A.Y.; Borg, M.; Leung, E.; Chan, H.S.; Houry, W.A. Structural and theoretical studies indicate that the cylindrical protease ClpP samples extended and compact conformations (2010), Structure, 18, 798-808.
[Tryggvesson 2012] Tryggvesson, A.; Stahlberg, F.M.; Mogk, A.; Zeth, K.; Clarke, A.K. Interaction specificity between the chaperone and proteolytic components of the cyanobacterial Clp protease (2012), Biochem. J., 446, 311-320.
[Bonnet 2013] Bonnet, M.; Stegmann, M.; Maglica, Z.; Stiegeler, E.; Weber-Ban, E.; Hennecke, H.; Mesa, S. FixK2, a key regulator in Bradyrhizobium japonicum, is a substrate for the protease ClpAP in vitro (2013), FEBS Lett., 587, 88-93.
[Li 2014] Li, D.; Zhang, C.; Lu, N.; Mu, L.; He, Y.; Xu, L.; Yang, J.; Fan, Y.; Kang, Y.; Yang, C. Cloning and characterization of Clp protease proteolytic subunit 2 and its implication in clinical diagnosis of tuberculosis (2014), Int. J. Clin. Exp. Pathol., 7, 5674-5682.
[Gersch 2014] Gersch, M.; Kolb, R.; Alte, F.; Groll, M.; Sieber, S.A. Disruption of oligomerization and dehydroalanine formation as mechanisms for ClpP protease inhibition (2014), J. Am. Chem. Soc., 136, 1360-1366.
[Derrien 2012] Derrien, B.; Majeran, W.; Effantin, G.; Ebenezer, J.; Friso, G.; van Wijk, K.J.; Steven, A.C.; Maurizi, M.R.; Vallon, O. The purification of the Chlamydomonas reinhardtii chloroplast ClpP complex: additional subunits and structural features (2012), Plant Mol. Biol., 80, 189-202.
[Lee 2013] Lee, J.O.; Kim, J.Y.; Rhee, D.K.; Pyo, S. Streptococcus pneumoniae ClpP protease induces apoptosis via caspase-independent pathway in human neuroblastoma cells: cytoplasmic relocalization of p53 (2013), Toxicon, 70, 142-152.
[Alexopoulos 2012] Alexopoulos, J.A.; Guarne, A.; Ortega, J. ClpP: a structurally dynamic protease regulated by AAA+ proteins (2012), J. Struct. Biol., 179, 202-210.
[Ni 2016] Ni, T.; Ye, F.; Liu, X.; Zhang, J.; Liu, H.; Li, J.; Zhang, Y.; Sun, Y.; Wang, M.; Luo, C.; Jiang, H.; Lan, L.; Gan, J.; Zhang, A.; Zhou, H.; Yang, C.G. Characterization of gain-of-function mutant provides new insights into ClpP structure (2016), ACS Chem. Biol., 11, 1964-1972 .
[Aguado 2015] Aguado, A.; Fernandez-Higuero, J.A.; Cabrera, Y.; Moro, F.; Muga, A. ClpB dynamics is driven by its ATPase cycle and regulated by the DnaK system and substrate proteins (2015), Biochem. J., 466, 561-570 .
[Zhang 2016] Zhang, Y.; Maurizi, M.R. Mitochondrial ClpP activity is required for cisplatin resistance in human cells (2016), Biochim. Biophys. Acta, 1862, 252-264 .
[Trentini 2016] Trentini, D.B.; Suskiewicz, M.J.; Heuck, A.; Kurzbauer, R.; Deszcz, L.; Mechtler, K.; Clausen, T. Arginine phosphorylation marks proteins for degradation by a Clp protease (2016), Nature, 539, 48-53 .
[Leodolter 2015] Leodolter, J.; Warweg, J.; Weber-Ban, E. The Mycobacterium tuberculosis ClpP1P2 protease interacts asymmetrically with its ATPase partners ClpX and ClpC1 (2015), PLoS ONE, 10, e0125345 .